# protein TAG1
KEGG ortholog K28441
Symbol: TAG1
